An enzyme

[Reaction]
* ATP + 3-hydroxybenzoate + CoA = AMP + diphosphate + 3-hydroxybenzoyl-CoA

[Reactions in KEGG]
* ATP + 3-Hydroxybenzoate + CoA <=> AMP + Diphosphate + 3-Hydroxybenzoyl-CoA (R09589)

[Substrates]
* ATP; 3-hydroxybenzoate; CoA

[Products]
* AMP; diphosphate; 3-hydroxybenzoyl-CoA

Name of this enzyme: 3-hydroxybenzoate---CoA ligase
EC 6.2.1.37
Class: Ligases > Forming carbon-sulfur bonds > Acid-thiol ligases
Systematic name: 3-hydroxybenzoate:CoA ligase (AMP-forming)
Also called: 3-hydroxybenzoyl-CoA synthetase; 3-hydroxybenzoate---coenzyme A ligase (AMP-forming); 3-hydroxybenzoyl coenzyme A synthetase; 3-hydroxybenzoyl-CoA ligase

[Comment]
* The enzyme works equally well with 4-hydroxybenzoate but shows low activity towards benzoate, 4-aminobenzoate, 3-aminobenzoate, 3-fluorobenzoate, 4-fluorobenzoate, 3-chlorobenzoate, and 4-chlorobenzoate. There is no activity with 3,4-dihydroxybenzoate, 2,3-dihydroxybenzoate, and 2-hydroxybenzoate as substrates.

[Orthologs]
* 3-hydroxybenzoate/4-hydroxybenzoate---CoA ligase (hcl, K20458)

[History]
* EC 6.2.1.37 created 2011

[References]
* Laempe D et al. Anaerobic metabolism of 3-hydroxybenzoate by the denitrifying bacterium Thauera aromatica. J Bacteriol 183:968-79 (2001) PMID:11208796
